A biochemical reaction

[Equation]
AMP + Sulfite + Glutathione disulfide <=> Adenylyl sulfate + 2 Glutathione

[Compounds]
- AMP (C00020, C10H14N5O7P)
- Glutathione (C00051, C10H17N3O6S)
- Sulfite (C00094, H2SO3)
- Glutathione disulfide (C00127, C20H32N6O12S2)
- Adenylyl sulfate (C00224, C10H14N5O10PS)

[Substrate-product pairs]
- AMP / Adenylyl sulfate (RC00007)
- Glutathione / Glutathione disulfide (RC00011)
- Sulfite / Adenylyl sulfate (RC02862)

[Pathways]
- Sulfur metabolism (map00920)
- Metabolic pathways (map01100)
- Microbial metabolism in diverse environments (map01120)
- Sulfur cycle (map01320)

[Modules]
- Assimilatory sulfate reduction, plants, sulfate => H2S (M00987)

Name of this reaction: AMP,sulfite:glutathione-disulfide oxidoreductase (adenosine-5'-phosphosulfate-forming)
KEGG reaction R05717

[Enzymes]
- adenylyl-sulfate reductase (glutathione) (EC 1.8.4.9)

[Orthologs]
- adenylyl-sulfate reductase (glutathione) (APR, K05907): Arabidopsis APR2, APR1, APR3

[Cross-references]
- RHEA: 14144
